Relations of Homo sapiens GDP(3-) in HumanCyc, through Pathway Commons
The pairs below are inferred automatically from reactions and complexes. Any citations are for those, not for the pair itself.

GDP(3-) is produced from GTP(4-) [PMID 12234496, 12600208]; water [PMID 12234496, 12600208].